Automatic matches of the figure's words to Homo sapiens gene names (unchecked): KEAP1, LPCAT3, GPX4, LOX, ACSL4

Caption: Schematic illustration of neuroprotection targeted to oxidative stress and induced mitochondrial dysfunction and ferroptosis in ischemic stroke. (A) NMDAR and AMPAR inhibitors targeted to reduce calcium overload. (B) ROS scavenger antioxidant and Nrf2 inducer in regulating the Nrf2 pathway under oxidative stress conditions. Disruption of the Nrf2-Keap1 association is mediated by free radicals, or inducers of Nrf2, and leads to a diminished rate of proteolysis, thereby enhancing the nuclear accumulation of Nrf2 in the nucleus. Nrf2 binds with AREs in the promoter region of its target genes and induces nuclear-encoded mitochondrial proteins and GPX4, resulting in an adaptive response. (C) Mitochondrial homeostasis is maintained through balanced biogenesis of new mitochondria, mitochondrial fission, and fusion. The mitochondrial shape is fundamental to mitochondrial (metabolic) activity. The efficiency of ATP production is increased, and the exchange of matrix content is favored in fused organelles. In contrast, fragmented organelles produce more reactive oxygen species (ROS) and are efficiently cleared by mitophagy. Mitochondrial fission is a hallmark of the early steps of apoptosis. D. The indicated pathways regulating ferroptosis sensitivity.
Paper: Neuroprotective Strategies for Stroke by Natural Products: Advances and Perspectives. Aifen Liu, et al. Curr Neuropharmacol. 2023 Sep 1;21(11):NA. PMC10556387, F1
Pathway figure: Neuroprotection targeted to oxidative stress and induced mitochondrial dysfunction and ferroptosis in ischemic stroke
